SynGO synapse annotation of Ppfia2
Organism: Rattus norvegicus
Type: Gene Ontology causal activity model
Rationale: Figure 6: TANC2 and Liprin-α are scaffolding proteins in dendritic spines. Immunostaining of hippocampal neurons showed both proteins are localized to the PSD. Pulldowns confirmed both proteins have various PSD interactors. "Identifying TANC2 and liprin-α as enriched in dendritic spines led us to speculate that their distribution and accumulation may also be regulated by actin. Therefore, we transfected neurons with GFP-TANC2 or GFP-liprin-α2 and treated them with either latrunculin B to depolymerize the actin cytoskeleton or jasplakinolide to stabilize actin (Figures S4E and S4F). Latrunculin B treatment reduced the number of TANC2 and liprin-α2 clusters in spines by ~30%, whereas jasplakinolide treatment resulted in an opposite phenotype, with ~30% increase of clusters in spines (Figures S4G and S4H). These data suggest that the localization and clustering of TANC2 and liprin-α2 are affected by the actin cytoskeleton in dendritic spines. This hypothesis is strengthened by the ability of several TANC2- and liprin-α-interacting proteins to directly or indirectly associate with the actin cytoskeleton (Figure S4I)." Figure 6, S4: TANC2, KIF1A, and Liprin-α depletion affects spine density and morphology. "To get further insights into the roles of TANC2, KIF1A, and liprin-α in dendritic spine morphology, we performed knockdown experiments. TANC2 depletion caused a significant reduction in the total number of protrusions, particularly of mushroom spines (Figure 6F), and the effect was rescued by re-introducing full-length TANC2 (Figure 6F). KIF1A and liprin-α depletion showed a similar phenotype, severely affecting the total number of dendritic protrusions (Figure 6H). These data are consistent with previous findings (Han et al., 2010, McVicker et al., 2016) and show that TANC2, KIF1A, and liprin-α depletion affects spine number and morphology.". Experimental description: M&M: "Female pregnant Wister rats were obtained from Janvier Laboratories. Hippocampal neurons were obtained from embryos of both genders at the embryonic day 18 (E18) stage of development."
Gene products: Ppfia2

Annotated activities:
1. structural constituent of postsynaptic density, enabled by Ppfia2 [cell-based assay, confocal microscopy, direct assay, over expression analysis, pharmacological assay: PMID 30021165]
   occurs in: glutamatergic synapse (part of hippocampal formation) [PMID 30021165]